Candidate Homo sapiens genes, from OCR of the figure and alias matching: TSC1, PPARA, FGF21, FOXA2, SIRT1, FOXO3, SIRT3, SIRT4, SIRT5

Caption: βOHB production is controlled by at least two nutrient-responsible pathways that are implicated in longevity and may be subject to regulation by βOHB via HDAC inhibition. Rapamycin and down-regulation of the mTOR pathway promote ketogenesis; rapamycin and FGF21 enhance mammalian longevity. FOXA2 also enhances ketogenesis, and its activation is regulated by both class III (sirtuins) and class I/II HDACs.
Paper: Ketone bodies as signaling metabolites. John C. Newman, et al. Trends Endocrinol Metab. ;25(1):42-52. PMC4176946, Figure 2
Pathway figure: Ketone bodies as signaling metabolites
